MNXR117522: RXN-12394.c

Reaction: all-trans-lycopene + 2 O2 = 4,9-dimethyldodeca-2,4,6,8,10-pentaenedial + 2 (3E,5E)-6,10-dimethylundeca-3,5,9-trien-2-one
Mass and charge balanced.

The same reaction in each source database:
- MetaCyc RXN-12394: all-trans-lycopene + 2 dioxygen => 4,9-dimethyldodeca-2,4,6,8,10-pentaene-1,12-dial + 2 pseudoionone
- ModelSEED rxn22863 (RXN-12394.c): 2 O2 + Lycopene = 2 pseudoionone + 4,9-dimethyldodeca-2,4,6,8,10-pentaene-1,12-dial
